TH
Type: protein
Organism: Homo sapiens
Identifier: P07101
Protein name: Tyrosine 3-monooxygenase

Curated causal relations that act on it:
CAMK2A (Calcium/calmodulin-dependent protein kinase type II subunit alpha) up-regulates TH by phosphorylation at Ser19 (KGFRRAVsELDAKQA).
  Evidence (PMID 1680128; Homo sapiens, brain): This increase in ser19 phosphorylation was associated with enhanced th activity and was due, in part, to glutamate-receptor-mediated calcium influx and possibly calcium/calmodulin-dependent protein kinase ii (camkii) activation.

CAMK2G (Calcium/calmodulin-dependent protein kinase type II subunit gamma) up-regulates the activity of TH by phosphorylation at Ser19 (KGFRRAVsELDAKQA).
  Evidence (PMID 1680128): In both isoforms, Ser-40 was found to be phosphorylated by PKA, and Ser-19 and Ser-40 were found to be phosphorylated by CaM-PK II. The putative phosphorylation site generated by alternative splicing (Ser-31) was phosphorylated specifically by CaM-PK II in TH-2 only.   Unlike TH-1, phosphorylation of TH-2 by CaM-PK II resulted in an increase of the Ki value for dopamine.

CDK5 (Cyclin-dependent kinase 5) up-regulates the activity of TH by phosphorylation.
  Evidence (PMID 15471880; Homo sapiens): In addition, we demonstrate that co-expression of cdk5 and its regulatory activator p35 with TH increases the stability of TH. We show that cdk5 phosphorylates TH at serine 31 and that this phosphorylation is associated with an increase in total TH activity.

ERK1/2 (protein family: MAPK3, MAPK1) up-regulates TH by phosphorylation.
  Evidence (PMID 7901013; Homo sapiens; inferred from 70% family members): In this paper we have studied the phosphorylation and activation of alternatively spliced forms of human th by mapkap kinase-1 , mapkap kinase-2, map kinase, and cam kinase-11

Gbeta (protein family: GNB5, GNB3, GNB1, GNB2, GNB4) up-regulates TH by phosphorylation.
  Evidence (PMID 7901013; Homo sapiens; inferred from 70% family members): In this paper we have studied the phosphorylation and activation of alternatively spliced forms of human th by mapkap kinase-1 , mapkap kinase-2, map kinase, and cam kinase-11

MAPK1 (Mitogen-activated protein kinase 1) up-regulates TH by phosphorylation at Ser62 (SYTPTPRsPRFIGRR).
  Evidence (PMID 7901013; Homo sapiens; The effect has been demonstrated using P07101-2): Mitogen-activated protein-kinase (map) kinase-activated protein kinases 1 and 2 (mapkap kinase-1, mapkap kinase-2), were found to phosphorylate bacterially expressed human tyrosine hydroxylase in vitro at comparable rates to other proteins thought to be physiological substrates of these protein kinases.The effect on activity of phosphorylating both ser31 and ser40 was not additive. The possible roles of mapkap kinase-1, mapkap kinase-2 and map kinase in the regulation of tyrosine hydroxylase in vivo are discussed.

MAPK3 (Mitogen-activated protein kinase 3) up-regulates TH by phosphorylation at Ser62 (SYTPTPRsPRFIGRR).
  Evidence (PMID 7901013; Homo sapiens): In this paper we have studied the phosphorylation and activation of alternatively spliced forms of human th by mapkap kinase-1 , mapkap kinase-2, map kinase, and cam kinase-11

MAPKAPK2 (MAP kinase-activated protein kinase 2) up-regulates the activity of TH by phosphorylation at Ser40 (GQGAPGPsLTGSPWP), Ser19 (KGFRRAVsELDAKQA).
  Evidence (PMID 11359875; in vitro): MAPKAP-K2 phosphorylates both Ser19 and Ser40 of TH. Tyrosine hydroxylase (TH) has been reported to require binding of 14-3-3 proteins for optimal activation by phosphorylation.

MAPKAPK5 (MAP kinase-activated protein kinase 5) up-regulates TH by phosphorylation at Ser19 (KGFRRAVsELDAKQA).
  Evidence (PMID 12421349; Homo sapiens; The effect has been demonstrated using P07101-3): Recombinant human tyrosine hydroxylase (hth1) was found to be phosphorylated by mitogen and stress-activated protein kinase 1 (msk1) at ser40 and by p38 regulated/activated kinase (prak) on ser19. Phosphorylation of both ser40 and ser19 induced a high-affinity binding of 14-3-3 proteins, but only the interaction of 14-3-3 with ser19 increased the hth1 activity.

PRKACA (cAMP-dependent protein kinase catalytic subunit alpha) up-regulates the activity of TH by phosphorylation at Ser40 (GQGAPGPsLTGSPWP).
  Evidence (PMID 11359875; in vitro): HTH1 was phosphorylated at Ser40 by PKA. Tyrosine hydroxylase (TH) has been reported to require binding of 14-3-3 proteins for optimal activation by phosphorylation. phosphorylationof hTH1 4 at Ser40, to a stoichiometry of up to 1.0 molphosphate per mol TH subunit, dramatically increases their binding to 14-3-3 proteins.

RPS6KA3 (Ribosomal protein S6 kinase alpha-3) up-regulates TH by phosphorylation at Ser71 (RFIGRRQsLIEDARK), Ser40 (GQGAPGPsLTGSPWP).
  Evidence (PMID 12421349; Homo sapiens; The effect has been demonstrated using P07101-3): Mitogen-activated protein-kinase (map) kinase-activated protein kinases 1 and 2 (mapkap kinase-1, mapkap kinase-2), were found to phosphorylate bacterially expressed human tyrosine hydroxylaserecombinant human tyrosine hydroxylase (hth1) was found to be phosphorylated by mitogen and stress-activated protein kinase 1 (msk1) at ser40 and by p38 regulated/activated kinase (prak) on ser19. Phosphorylation by msk1 induced an increase in vmax
  Evidence (PMID 7901013; Homo sapiens; The effect has been demonstrated using P07101-3): Mitogen-activated protein-kinase (map) kinase-activated protein kinases 1 and 2 (mapkap kinase-1, mapkap kinase-2), were found to phosphorylate bacterially expressed human tyrosine hydroxylaserecombinant human tyrosine hydroxylase (hth1) was found to be phosphorylated by mitogen and stress-activated protein kinase 1 (msk1) at ser40 and by p38 regulated/activated kinase (prak) on ser19. Phosphorylation by msk1 induced an increase in vmax

RPS6KA5 (Ribosomal protein S6 kinase alpha-5) up-regulates TH by phosphorylation at Ser40 (GQGAPGPsLTGSPWP).
  Evidence (PMID 12421349; Homo sapiens; The effect has been demonstrated using P07101-3): Recombinant human tyrosine hydroxylase (hth1) was found to be phosphorylated by mitogen and stress-activated protein kinase 1 (msk1) at ser40 and by p38 regulated/activated kinase (prak) on ser19. Phosphorylation by msk1 induced an increase in vmax. studies on th from several species suggest that ser40 is the main site involved in direct activation of th

MTA1/DJ1 complex (complex: MTA1, PARK7) increases the expression of TH by transcriptional regulation (indirect).
  Evidence (PMID 21368136; Homo sapiens, SH-SY5Y cell; 1): we found that the MTA1/DJ1 complex is required for optimum stimulation of the TH expression by paired like homeodomain transcription factor (Pitx3) homeodomain transcription factor and that the MTA1/DJ1 complex is recruited to the TH gene chromatin via the direct interaction of MTA1 with Pitx3.

ARNT (Aryl hydrocarbon receptor nuclear translocator) represses the expression of TH by transcriptional regulation (indirect).
  Evidence (PMID 17457889; Mus musculus, MN-9D cell): Overexpression and siRNA experiments revealed that NPAS1, in concert with ARNT, negatively regulates the expression of TH and that this regulation is mediated by a direct binding of NPAS1 on the TH promoter.

CTF1 (Cardiotrophin-1) represses the expression of TH by transcriptional regulation (indirect).
  Evidence (PMID 12859689; Homo sapiens): CT-1 exerted these effects by decreasing tyrosine hydroxylase, GTP cyclohydrolase (GCH) and NE transporter mRNAs, while IL-6 lowered only GCH mRNA.

NPAS1 (Neuronal PAS domain-containing protein 1) represses the expression of TH by transcriptional regulation.
  Evidence (PMID 17457889; Mus musculus, MN-9D cell): Overexpression and siRNA experiments revealed that NPAS1, in concert with ARNT, negatively regulates the expression of TH and that this regulation is mediated by a direct binding of NPAS1 on the TH promoter.

SFPQ (Splicing factor, proline- and glutamine-rich) represses the expression of TH by transcriptional regulation.
  Evidence (PMID 20938049): It has been reported that DJ-1 is a neuroprotective transcriptional co-activator that sequesters a transcriptional co-repressor polypyrimidine tract-binding protein-associated splicing factor (PSF) from the TH gene promoter.